MNXR185145: reaction in the MetaNetX namespace

Reaction: acetyl-CoA + 3 malonyl-CoA + 3 H(+) + 1,4,5,10,13-pentahydroxy-Delta2,3-protoilludene = 3 CO2 + 4 CoA + Melledonol + H2O
Mass and charge balanced.
Compounds:
- acetyl-CoA (MNXM1104266; chebi:57288), C23H34N7O17P3S, charge -4, SMILES CC(=O)SCCNC(=O)CCNC(=O)[C@H](O)C(C)(C)COP(=O)([O-])OP(=O)([O-])OC[C@H]1O[C@@H](N2C=NC3=C2N=CN=C3N)[C@H](O)[C@@H]1OP(=O)([O-])[O-]
- malonyl-CoA (MNXM1106093; chebi:57384), C24H33N7O19P3S, charge -5, SMILES CC(C)(COP(=O)([O-])OP(=O)([O-])OC[C@H]1O[C@@H](N2C=NC3=C2N=CN=C3N)[C@H](O)[C@@H]1OP(=O)([O-])[O-])[C@@H](O)C(=O)NCCC(=O)NCCSC(=O)CC(=O)[O-]
- H(+) (MNXM1; mnx:PROTON), H, charge 1, SMILES [H+]
- 1,4,5,10,13-pentahydroxy-Delta2,3-protoilludene (MNXM818561; metacycM:CPD-20190), C15H24O5, charge 0, SMILES CC1(C)C[C@@]2(O)C=C(CO)[C@]3(O)[C@H](O)C[C@]3(C)[C@H]2[C@H]1O
- CO2 (MNXM13; chebi:16526), CO2, charge 0, SMILES O=C=O
- CoA (MNXM727276; chebi:57287), C21H32N7O16P3S, charge -4, SMILES CC(C)(COP(=O)([O-])OP(=O)([O-])OC[C@H]1O[C@@H](N2C=NC3=C2N=CN=C3N)[C@H](O)[C@@H]1OP(=O)([O-])[O-])[C@@H](O)C(=O)NCCC(=O)NCCS
- Melledonol (MNXM818552; chebi:168279), C23H30O8, charge 0, SMILES CC1=C(C(=O)O[C@@H]2C[C@]3(C)[C@H]4[C@@H](O)C(C)(C)C[C@@]4(O)C=C(CO)[C@]23O)C(O)=CC(O)=C1
- H2O (WATER; mnx:WATER), H2O, charge 0, SMILES [H]O[H]
EC numbers: 2.3.1; 2.3.1.M46

The same reaction in each source database:
- MetaCyc RXN-18833: acetyl-CoA + 3 malonyl-CoA + 1,4,5,10,13-pentahydroxy-Delta2,3-protoilludene + 3 H+ => melledonol + 3 CO2 + 4 coenzyme A + H2O
- ModelSEED rxn43427: Acetyl-CoA + 3 H+ + 3 Malonyl-CoA + 1,4,5,10,13-pentahydroxy-delta2,3-protoilludene = H2O + 4 CoA + 3 CO2 + melledonol
